Drug: Ilacirnon sodium (USAN)
KEGG drug D11998

## Properties
  Formula: C20H12ClF3N5O3S. Na
  Exact mass: 517.0199
  Mol weight: 517.84

## Efficacy
  Anti-inflammatory, C-C chemokine receptor antagonist

## Targets
  CCR2 (CD192)

## Pathways of the targets
  Cytokine-cytokine receptor interaction (hsa04060)
  Chemokine signaling pathway (hsa04062)

## Classification
  Target-based classification of drugs > Cytokines and receptors > Cytokine receptors > Chemokine receptors > CCR2 (CD192)

## Comment
  Chemical structure group: DG03147

## Cross-references
  CAS: 1100319-36-5
  PubChem: 497620411
